Reaction: 2,3-dimethyl-6-phytylbenzene-1,4-diol (MNXM4266) = Gamma-Tocopherol (MNXM733036)
Not balanced or not checked.
Compounds:
- 2,3-dimethyl-6-phytylbenzene-1,4-diol (MNXM4266; chebi:75921), C28H48O2, charge 0, SMILES CC1=C(O)C=C(C/C=C(\C)CCC[C@H](C)CCC[C@H](C)CCCC(C)C)C(O)=C1C
- Gamma-Tocopherol (MNXM733036; biggM:gtocophe)

The same reaction in each source database:
- BiGG: Gamma-Tocopherol = 2,3-Dimethyl-5-phytylquinol

Names: Tocopherol cyclase (gamma); Tocopherol cyclase (g); tocopherol cyclase
EC numbers: 5.5.1.24 (tocopherol cyclase)
Source identifiers: BiGG TCYG, BiGG TOCOPHS1
MetaNetX MNXR146508
